Glyburide
Xenopus laevis, Comparative Toxicogenomics Database, MeSH D005905

Glyburide results in decreased activity of protein:
- CFTR (PMID 15235914)

Interactions in context:
- Glyburide binds to and affects the folding of and results in decreased activity of CFTR protein (PMID 15366420)
- Glyburide binds to and results in decreased activity of CFTR protein (PMID 15711774)
